Regulon: CRZ1 regulon
Organism: Candida albicans SC5314
Source: YEASTRACT+
Targets: 392 genes: 2 with DNA binding evidence, 392 with expression evidence, 2 with both
Sign: positive means that the factor raises the gene's expression
Systematic name: C3_05780C_A
Product: DNA-binding transcription factor

ChIP (direct evidence; PMID 31900175). Strain SN148. Condition: Control, YPD, 30.C. Genes bound (1):
CRZ1

ChIP (direct evidence; PMID 31900175). Strain SN148. Condition: Calcium stress (YPD + 0.2M CaCl2 at 30.C). Genes bound (1):
UTR2

lacZ - wt vs mutant promoter sequence (direct evidence; PMID 31900175). Strain SN148. Condition: Control, YPD, 30.C. Genes positively regulated (1):
UTR2

lacZ - wt vs mutant promoter sequence (direct evidence; PMID 31900175). Strain SN148. Condition: Calcium stress (YPD + 0.2M CaCl2 at 30.C). Genes positively regulated (1):
UTR2

Northern blot - wt vs TF mutant (indirect evidence; PMID 16468987). Strain SC5314. Condition: YEPD + 200 mM CaCl2. Genes positively regulated (7):
ECM331, ENA21, FGR22, HET1, RCT1, RTA2, UTR2

RNA-seq - wt vs TF mutant (indirect evidence; PMID 27941860). Strain SC5314. Condition: Lactate + glucose growth. Genes negatively regulated (23):
C1_07590C_A, C1_09210C_A, C2_10070W_A, C3_02090C_A, C3_03570C_A, C4_04390W_A, C5_03770C_A, C5_03970W_A, CFL2, CR_02630C_A, FMA1, FTR1, KAR2, MET10, MET3, MET6, MNN15, MXR1, PGA26, PHO113, PMT4, TPO3, tP(AGG)1

Microarray analysis - wt vs TF mutant (indirect evidence; PMID 16468987). Strain SC5314. Condition: YEPD + 200 mM CaCl2. Genes positively regulated (53):
AKR1, BMT3, BMT6, TRI1, PMP5, C1_06480C_A, C2_00750W_A, C2_00940W_A, MNN42, C2_08620W_A, C2_10160W_A, C4_02720C_A, C4_06470W_A, C5_04470C_A, C5_05020C_A, C6_01460C_A, C7_00350C_A, C7_01700W_A, CCH1, CRZ1, CR_00290W_A, CR_02880W_A, CR_06040W_A, CR_06550C_A, SLP3,
DAG7, DDR48, GLX3, GRP2, GSC1, HAC1, HET1, IML2, INO1, KAR2, MCA1, MNN15, MXR1, PDI1, PGA23, PGA6, PIR1, PMT2, RBR1, RCT1, RNH1, RTA4, SAC6, SEC72, SNZ1,
STT3, VPS1, YPD1

RNA-seq - wt vs TF mutant (indirect evidence; PMID 27941860). Strain SC5314. Condition: Lactate + glucose growth. Genes positively regulated (79):
ATO2, C1_00980W_A, C1_06470W_A, C1_13130C_A, C1_14310W_A, C2_05410W_A, C2_07800W_A, C2_10790C_A, C3_03560W_A, C3_07400W_A, C3_07690C_A, C3_07700W_A, C4_00230W_A, C4_04230W_A, C4_04720W_A, C4_06860C_A, C5_00160W_A, C5_00280C_A, C5_02190C_A, C5_03480C_A, C6_01980C_A, C7_00240W_A, C7_03990C_A, CDR2, CR_00010C_A,
CR_06530W_A, CR_07760W_A, CR_08400C_A, CR_08610W_A, CR_09350C_A, DRG1, EMP46, FCY24, GIS2, HPT1, LEU42, LYS12, MUP1, PDR17, PDX1, PLB3, PRN3, RHD3, RNH1, RPL12, RPL14, RPL18, RPL2, RPL21A, RPL23A,
RPL27A, RPL32, RPL35, RPL40B, RPL42, RPL43A, RPP1A, RPP2A, RPP2B, RPR1, RPS10, RPS14B, RPS15, RPS18, RPS19A, RPS21B, RPS22A, RPS25B, RPS26A, RPS27, RPS30, RPS4A, RTA3, SEO1, THI6,
TIF35, TRP4, TYS1, VMA11

RT-PCR - wt vs TF mutant (indirect evidence; PMID 31900175). Strain SN148. Condition: Calcium stress (YPD + 0.2M CaCl2 at 30.C). Genes positively regulated (219):
ACF2, ADH2, AKR1, ARG1, BMT3, BMT5, BMT7, BUD14, BUL1, C1_00760W_A, C1_01510W_A, C1_01620C_A, C1_02370C_A, PMP5, C1_03150C_A, C1_03870C_A, IFD1, C1_04440W_A, C1_04470C_A, NEO1, C1_05450W_A, C1_05920W_A, C1_06480C_A, C1_07990C_A, C1_08610C_A,
C1_08830C_A, C1_09220W_A, C1_10060C_A, C1_10580C_A, C1_11260C_A, C1_11270W_A, C1_11970C_A, C1_12060C_A, C1_13240W_A, C1_13590W_A, C1_13810W_A, C1_14060W_A, C2_00110W_A, C2_00750W_A, C2_00920W_A, C2_00940W_A, C2_01630W_A, C2_02220C_A, ERI1, C2_02910W_A, C2_03020C_A, C2_03570C_A, MNN42, C2_03800C_A, C2_04750W_A,
C2_05040C_A, C2_06630C_A, C2_08620W_A, C2_08910C_A, C2_08960C_A, C2_09050C_A, ECS1, C2_10160W_A, C2_10720C_A, C3_02140C_A, C3_02570W_A, C3_02710W_A, BET5, C3_04100W_A, C3_04190W_A, C3_06670C_A, C3_06680C_A, DRS2, EVP1, C4_00070C_A, C4_00410W_A, C4_00860C_A, C4_02720C_A, DNF3, C4_03870C_A,
C4_04190C_A, C4_04200C_A, C4_04660C_A, C4_05000W_A, C4_05250W_A, C4_05800C_A, C4_05810W_A, C4_06470W_A, MNN46, C4_07260W_A, C5_01440C_A, C5_03430W_A, C5_03970W_A, C5_04030W_A, C5_04330W_A, C5_04470C_A, C5_04480C_A, C5_04540C_A, C5_04960W_A, C5_05060C_A, C6_00940C_A, C6_02210W_A, C6_03260W_A, C6_04420W_A, C7_00120W_A,
C7_00310C_A, C7_00350C_A, C7_01390W_A, C7_01700W_A, C7_02370W_A, C7_03310W_A, CCH1, CCN1, CEK1, CHO1, CHS2, CHT1, CHT4, CRH11, CRZ1, CR_00290W_A, CR_00380W_A, CR_00420W_A, CR_01020C_A, CR_02300C_A, CR_02880W_A, CR_03780C_A, CR_05310W_A, CR_05460W_A, CR_06040W_A,
CR_06550C_A, CR_07160C_A, CR_07480W_A, CR_08470W_A, SLP3, CUE5, DAG7, DDR48, DFG5, DFI1, DLD2, DOT5, DPP3, ECM331, ENA21, FAV3, FGR6-3, FLC2, FMO1, FRP2, FTH1, HAK1, HCM1, HGT5, HWP2,
HXT5, IFU5, IHD2, INP51, JEM1, KIN2, KRE1, KTR4, MCA1, MIT1, MNN1, MNN15, MNN24, MNN4, MNT2, MRV1, MUC1, MYO5, NRG1, OSH3, PCL2, PDE1, PDI1, PGA1, PGA13,
PGA23, PGA39, PGA52, PGA6, PHR2, PLC2, PMC1, PNG2, POX18, PST3, PTP2, RBR1, RCT1, ROT2, RTA2, RTA4, SAC6, SAP4, SAP9, SCW11, SFC1, SKN1, SNZ1, SOD5, SOH1,
SOL1, SSU1, STT3, TOS1, TVP18, UGA11, UTR2, VPS1, VPS24, VRP1, WOR3, YHB4, YOX1, YVC1, ZCF2, C2_00130W_A, C2_05120C_A, C6_01250W_A, C5_00410W_A

RT-PCR - wt vs TF mutant (indirect evidence; PMID 31900175). Strain SN148. Condition: Calcium stress (YPD + 0.2M CaCl2 at 30.C). Genes negatively regulated (59):
AQY1, BIO2, C1_00970W_A, C1_04600C_A, C1_09820C_A, C1_10250C_A, C1_10500W_A, C1_11320C_A, C1_14480W_A, C2_00280C_A, C2_06440C_A, RHA1, C3_00120W_A, C3_00410C_A, C3_02030W_A, C3_04510W_A, C3_05440C_A, C4_00490W_A, C4_03300C_A, C4_04820C_A, C4_06950W_A, C4_06960W_A, C5_05150C_A, C6_00760W_A, C6_01040C_A,
C6_03390W_A, C7_00490C_A, C7_01020C_A, C7_01440W_A, C7_01600W_A, C7_02120C_A, C7_03210W_A, COX15, CR_01710W_A, CR_02030C_A, CR_06330C_A, CR_06920W_A, CR_09350C_A, CR_10120C_A, CSP2, FCA1, FYV5, GAT1, HGT10, HGT6, IFE2, MET3, MGE1, MRPL37, MTLALPHA2,
NAG3, PDR16, POP3, POP4, RBR2, RPF2, RSN1, TRY3, YML6
